A KEGG ortholog group

The ortholog described above: helvolic acid biosynthesis cytochrome P450 monooxygenase
KEGG ortholog K22727
Symbol: CYP5081C1, HELB4
